Organism: Homo sapiens
Source: DisGeNet, disease

Members (2):
- CYP2A6, PYCARD

Category: Carcinoma, Large Cell